A lipid-related gene of Arabidopsis thaliana (LIPID MAPS Proteome Database).

EC Number: 6.2.1.-
Function: May act as an acid--thiol ligase that activates carboxylic acids by forming acyl-CoAs. {ECO:0000250}.
Similarity: Belongs to the ATP-dependent AMP-binding enzyme family. {ECO:0000305}.
Subcellular Location: Peroxisome {ECO:0000305}.
Tissue Specificity: Expressed at low levels in leaves. {ECO:0000269 PubMed:12805634}.
BioCyc pathways: benzoate biosynthesis I (CoA-dependent, beta-oxidative); benzoate degradation II (aerobic and anaerobic)
GO function: ligase activity (IEA)
GO process: fatty acid metabolic process (IEA)
GO component: peroxisome (IEA)
Domains: AMP-binding enzyme C-terminal domain; AMP-dependent synthetase/ligase

Name of this entry: AAE12, acyl activating enzyme 12 (Arabidopsis thaliana).